2-deoxy-D-ribose 1-phosphate degradation in Streptococcus pneumoniae serotype 4 (strain ATCC BAA-334 / TIGR4)

Class: Carbohydrate degradation

Sub-pathway: D-glyceraldehyde 3-phosphate and acetaldehyde from 2-deoxy-alpha-D-ribose 1-phosphate
Step 1 of 2: Phosphopentomutase, gene deoB (SP_0829), UniProt Q97RI6, EC 5.4.2.7
  2-deoxy-alpha-D-ribose 1-phosphate = 2-deoxy-D-ribose 5-phosphate [RHEA:27658]
  alpha-D-ribose 1-phosphate = D-ribose 5-phosphate [RHEA:18793]
  Cofactors: Mn(2+)
  Location: Cytoplasm
  Evidence for the pathway: by sequence model
Step 2 of 2: Deoxyribose-phosphate aldolase, gene deoC (SP_0843), UniProt Q97RH2, EC 4.1.2.4
  2-deoxy-D-ribose 5-phosphate = D-glyceraldehyde 3-phosphate + acetaldehyde [RHEA:12821]
  Location: Cytoplasm
  Evidence for the pathway: by sequence model
